Reduced, swimming speed leads to Reduced, feeding 1
Key event relationship 587, AOP-Wiki
Upstream event: Reduced, swimming speed
Downstream event: Reduced, feeding 1

Part of:
- Sodium channel inhibition leading to reduced survival (AOP 91)
- Ether-a-go-go (ERG) voltage-gated potassium channel inhibition leading to reduced survival (AOP 95)